Hydrogen sulfide
Organism: Mus musculus

Receptors in cell-cell communication lists:
1. Cd36 (Platelet glycoprotein 4): listed by MEBOCOST; metabolite receptor; transporter; PMID 31262715